Relations of Homo sapiens TTC12 in Comparative Toxicogenomics Database, through Pathway Commons

TTC12 is affected by 17alpha-ethynylestradiol [PMID 20170705]; 17beta-estradiol [PMID 19619570]; 2,3,7,8-tetrachlorodibenzodioxine [PMID 19619570, 33387578]; Arsenic [PMID 25304211]; Arsenic Trioxide [PMID 20458559]; acrylamide [PMID 32763439]; aristolochic acid A [PMID 33212167]; benzo[a]pyrene [PMID 21632981, 27901495]; bisphenol A [PMID 20170705, 31601247]; cisplatin [PMID 27392435]; copper(II) sulfate [PMID 19549813]; crocidolite asbestos [PMID 25351596]; dicrotophos [PMID 28302478]; doxorubicin [PMID 29803840]; fulvestrant [PMID 31601247]; iron dichloride [PMID 35984750]; methylmercury chloride [PMID 28001369]; nickel atom [PMID 24768652, 25583101]; silicon dioxide [PMID 25351596]; sunitinib [PMID 31533062].